Equation: aldehydo-D-ribose 5-phosphate + D-glyceraldehyde 3-phosphate + L-glutamine = pyridoxal 5'-phosphate + L-glutamate + phosphate + 3 H2O + H(+)
Left side:
- aldehydo-D-ribose 5-phosphate [aldehydo-D-ribose 5-phosphate(2−)]: CHEBI:58273; formula C5H9O8P, charge -2; SMILES O=C[C@H](O)[C@H](O)[C@H](O)COP(=O)([O-])[O-]
- D-glyceraldehyde 3-phosphate [D-glyceraldehyde 3-phosphate(2−)]: CHEBI:59776; formula C3H5O6P, charge -2; SMILES O=C[C@H](O)COP(=O)([O-])[O-]
- L-glutamine [L-glutamine zwitterion]: CHEBI:58359; formula C5H10N2O3, charge 0; SMILES NC(=O)CC[C@H]([NH3+])C(=O)[O-]
Right side:
- pyridoxal 5'-phosphate [pyridoxal 5'-phosphate(2−)]: CHEBI:597326; formula C8H8NO6P, charge -2; SMILES Cc1ncc(COP(=O)([O-])[O-])c(C=O)c1O
- L-glutamate [L-glutamate(1−)]: CHEBI:29985; formula C5H8NO4, charge -1; SMILES [NH3+][C@@H](CCC(=O)[O-])C(=O)[O-]
- phosphate [hydrogenphosphate]: CHEBI:43474; formula HO4P, charge -2; SMILES O=P([O-])([O-])O
- H(+) [hydron]: CHEBI:15378; formula H, charge 1; SMILES [H+]
- 3 x H2O [water]: CHEBI:15377; formula H2O, charge 0; SMILES O
Reaction SMILES (left to right): O=C[C@H](O)[C@H](O)[C@H](O)COP(=O)([O-])[O-].[H]C(=O)[C@H](O)COP(=O)([O-])[O-].NC(=O)CC[C@H]([NH3+])C(=O)[O-]>>[H]C(=O)C1=C(COP(=O)([O-])[O-])C=NC(C)=C1O.[NH3+][C@@H](CCC(=O)[O-])C(=O)[O-].O=P([O-])([O-])O.[H]O[H].[H]O[H].[H]O[H].[H+]
Status: approved, chemically balanced.

Enzymes curated in Swiss-Prot (461 proteins, 277 organisms):
- Arabidopsis thaliana (Mouse-ear cress): PDX11 (O80448; experimental; PMID:17468224); PDX13 (Q8L940; experimental; PMID:17468224); PDX2 (Q8LAD0; experimental; PMID:17468224)
- Bacillus subtilis (strain 168): pdxS (P37527; experimental; PMID:16030023, PMID:17189272, PMID:18260082, PMID:18271580, PMID:18516049); pdxT (P37528; experimental; PMID:16030023)
- Plasmodium berghei: pdx1 (P0DMS0; experimental; PMID:22244765); pdx2 (Q4PJX5; experimental; PMID:22244765)
- Plasmodium falciparum (isolate 3D7): pdx1 (C6KT50; experimental; PMID:16339145, PMID:22244765); PDX2 (Q8IIK4; experimental; PMID:16339145, PMID:22244765)
- Saccharomyces cerevisiae (strain ATCC 204508 / S288c) (Baker's yeast): SNO3 (P43544; by similarity); SNZ3 (P43545; by similarity); SNO2 (P53823; by similarity); SNZ2 (P53824; by similarity); SNO1 (Q03144; curator inference); SNZ1 (Q03148; experimental; PMID:19523954, PMID:20919991)
- Acidothermus cellulolyticus (strain ATCC 43068 / DSM 8971 / 11B): pdxT (A0LUK9; by sequence model)
- Actinobacillus pleuropneumoniae serotype 3 (strain JL03): pdxS (B0BUD0; by sequence model); pdxT (B0BUD1; by sequence model)
- Actinobacillus pleuropneumoniae serotype 5b (strain L20): pdxS (A3MZT8; by sequence model); pdxT (A3MZT9; by sequence model)
- Actinobacillus pleuropneumoniae serotype 7 (strain AP76): pdxS (B3GXB6; by sequence model); pdxT (B3GXB7; by sequence model)
- Aeropyrum pernix (strain ATCC 700893 / DSM 11879 / JCM 9820 / NBRC 100138 / K1): pdxS (Q9YFK2; by sequence model); pdxT (Q9YFK4; by sequence model)
- Anoxybacillus flavithermus (strain DSM 21510 / WK1): pdxS (B7GFL8; by sequence model); pdxT (B7GFL9; by sequence model)
- Archaeoglobus fulgidus (strain ATCC 49558 / DSM 4304 / JCM 9628 / NBRC 100126 / VC-16): pdxT (O29741; by sequence model); pdxS (O29742; by sequence model)
- Arthrobacter sp. (strain FB24): pdxT (A0JXB5; by sequence model)
- Aspergillus nidulans (strain FGSC A4 / ATCC 38163 / CBS 112.46 / NRRL 194 / M139) (Emericella nidulans): pyroA (Q9UW83; by similarity)
- Azobacteroides pseudotrichonymphae genomovar. CFP2: pdxT (B6YQU3; by sequence model)
- Bacillus anthracis: pdxT (Q81W26; by sequence model); pdxS (Q81W27; by sequence model)
- Bacillus anthracis (strain A0248): pdxS (C3P8Q3; by sequence model); pdxT (C3P8Q4; by sequence model)
- Bacillus anthracis (strain CDC 684 / NRRL 3495): pdxS (C3LIY7; by sequence model); pdxT (C3LIY8; by sequence model)
- Bacillus cereus (strain 03BB102): pdxS (C1ES17; by sequence model); pdxT (C1ES18; by sequence model)
- Bacillus cereus (strain AH187): pdxS (B7HPS6; by sequence model); pdxT (B7HPS7; by sequence model)
- Bacillus cereus (strain AH820): pdxS (B7JJC6; by sequence model); pdxT (B7JJC7; by sequence model)
- Bacillus cereus (strain ATCC 10987 / NRS 248): pdxT (Q73FJ4; by sequence model); pdxS (Q73FJ5; by sequence model)
- Bacillus cereus (strain ATCC 14579 / DSM 31 / CCUG 7414 / JCM 2152 / NBRC 15305 / NCIMB 9373 / NCTC 2599 / NRRL B-3711): pdxT (Q81JC5; by sequence model); pdxS (Q81JC6; by sequence model)
- Bacillus cereus (strain B4264): pdxS (B7HII3; by sequence model); pdxT (B7HII4; by sequence model)
- Bacillus cereus (strain G9842): pdxS (B7IS29; by sequence model); pdxT (B7IS30; by sequence model)
- Bacillus cereus (strain Q1): pdxS (B9IYH8; by sequence model); pdxT (B9IYH9; by sequence model)
- Bacillus cereus (strain ZK / E33L): pdxT (Q63HF7; by sequence model); pdxS (Q63HF8; by sequence model)
- Bacillus cytotoxicus (strain DSM 22905 / CIP 110041 / 391-98 / NVH 391-98): pdxS (A7GJS8; by sequence model); pdxT (A7GJS9; by sequence model)
- Bacillus licheniformis (strain ATCC 14580 / DSM 13 / JCM 2505 / CCUG 7422 / NBRC 12200 / NCIMB 9375 / NCTC 10341 / NRRL NRS-1264 / Gibson 46): pdxT (Q65PL1; by sequence model); pdxS (Q65PL2; by sequence model)
- Bacillus mycoides (strain KBAB4) (Bacillus weihenstephanensis): pdxS (A9VM99; by sequence model); pdxT (A9VMA0; by sequence model)
- Bacillus pumilus (strain SAFR-032): pdxS (A8FAD5; by sequence model); pdxT (A8FAD6; by sequence model)
- Bacillus thuringiensis (strain Al Hakam): pdxT (A0R890; by sequence model)
- Bacillus thuringiensis subsp. konkukian (strain 97-27): pdxT (Q6HQ04; by sequence model); pdxS (Q6HQ05; by sequence model)
- Bacillus velezensis (strain DSM 23117 / BGSC 10A6 / LMG 26770 / FZB42) (Bacillus amyloliquefaciens subsp. plantarum): pdxS (A7Z0D3; by sequence model); pdxT (A7Z0D4; by sequence model)
- Bifidobacterium adolescentis (strain ATCC 15703 / DSM 20083 / NCTC 11814 / E194a): pdxT (A1A3A4; by sequence model); pdxS (A1A3A5; by sequence model)
- Bifidobacterium animalis subsp. lactis (strain AD011): pdxS (B8DWP6; by sequence model)
- Bifidobacterium longum (strain DJO10A): pdxS (B3DT80; by sequence model)
- Bifidobacterium longum (strain NCC 2705): pdxS (Q8G574; by sequence model); pdxT (Q8G575; by sequence model)
- Bifidobacterium longum subsp. infantis (strain ATCC 15697 / DSM 20088 / JCM 1222 / NCTC 11817 / S12): pdxS (B7GUB5; by sequence model)
- Brevibacillus brevis (strain 47 / JCM 6285 / NBRC 100599): pdxT (C0ZH53; by sequence model)
- Caldanaerobacter subterraneus subsp. tengcongensis (strain DSM 15242 / JCM 11007 / NBRC 100824 / MB4) (Thermoanaerobacter tengcongensis): pdxS (Q8RBJ3; by sequence model); pdxT (Q8RBJ4; by sequence model)
- Caldicellulosiruptor bescii (strain ATCC BAA-1888 / DSM 6725 / KCTC 15123 / Z-1320) (Anaerocellum thermophilum): pdxT (B9MKY8; by sequence model)
- Caldicellulosiruptor saccharolyticus (strain ATCC 43494 / DSM 8903 / Tp8T 6331): pdxT (A4XIB6; by sequence model)
- Caldivirga maquilingensis (strain ATCC 700844 / DSM 13496 / JCM 10307 / IC-167): pdxT (A8MAY1; by sequence model)
- Carboxydothermus hydrogenoformans (strain ATCC BAA-161 / DSM 6008 / Z-2901): pdxT (Q3A8Q0; by sequence model)
- Cenarchaeum symbiosum (strain A): pdxT (A0RTP4; by sequence model)
- Cercospora nicotianae (Barn spot disease fungus): PDX1 (O59905; by similarity)
- Chloroflexus aggregans (strain MD-66 / DSM 9485): pdxS (B8G663; by sequence model); pdxT (B8G664; by sequence model)
- Chloroflexus aurantiacus (strain ATCC 29364 / DSM 637 / Y-400-fl): pdxS (B9LIK3; by sequence model); pdxT (B9LIK4; by sequence model)
- Chloroflexus aurantiacus (strain ATCC 29366 / DSM 635 / J-10-fl): pdxS (A9WFT9; by sequence model); pdxT (A9WFU0; by sequence model)
- Clavibacter michiganensis subsp. michiganensis (strain NCPPB 382): pdxT (A5CS10; by sequence model)
- Clavibacter sepedonicus (Clavibacter michiganensis subsp. sepedonicus): pdxT (B0REB6; by sequence model)
- Clostridium acetobutylicum (strain ATCC 824 / DSM 792 / JCM 1419 / IAM 19013 / LMG 5710 / NBRC 13948 / NRRL B-527 / VKM B-1787 / 2291 / W): pdxT (Q97LG6; by sequence model); pdxS (Q97LG7; by sequence model)
- Clostridium beijerinckii (strain ATCC 51743 / NCIMB 8052) (Clostridium acetobutylicum): pdxT (A6M3G5; by sequence model)
- Clostridium botulinum (strain Langeland / NCTC 10281 / Type F): pdxS (A7GH18; by sequence model)
- Clostridium botulinum (strain Loch Maree / Type A3): pdxT (B1KYX4; by sequence model); pdxS (B1KYX5; by sequence model)
- Clostridium kluyveri (strain ATCC 8527 / DSM 555 / NBRC 12016 / NCIMB 10680 / K1): pdxT (A5MZY0; by sequence model)
- Clostridium kluyveri (strain NBRC 12016): pdxT (B9E3V5; by sequence model)
- Clostridium novyi: pdxS (Q84IL8; by sequence model)
- Clostridium pasteurianum: pdxS (P81356; by sequence model)
- Corynebacterium diphtheriae (strain ATCC 700971 / NCTC 13129 / Biotype gravis): pdxS (P60800; by sequence model); pdxT (Q6NK10; by sequence model)
- Corynebacterium efficiens (strain DSM 44549 / YS-314 / AJ 12310 / JCM 11189 / NBRC 100395): pdxS (Q8FPJ9; by sequence model)
- Corynebacterium glutamicum (strain ATCC 13032 / DSM 20300 / JCM 1318 / BCRC 11384 / CCUG 27702 / LMG 3730 / NBRC 12168 / NCIMB 10025 / NRRL B-2784 / 534): pdxS (P82134; by sequence model); pdxT (Q8NS90; by sequence model)
- Corynebacterium glutamicum (strain R): pdxT (A4QCC4; by sequence model)
- Corynebacterium jeikeium (strain K411): pdxT (Q4JVD5; by sequence model)
- Corynebacterium urealyticum (strain ATCC 43042 / DSM 7109): pdxS (B1VDJ3; by sequence model)
- Cutibacterium acnes (strain DSM 16379 / KPA171202) (Propionibacterium acnes): pdxT (Q6A947; by sequence model); pdxS (Q6A948; by sequence model)
- Dehalococcoides mccartyi (strain ATCC BAA-2100 / JCM 16839 / KCTC 5957 / BAV1): pdxT (A5FRL6; by sequence model); pdxS (A5FS82; by sequence model)
- Dehalococcoides mccartyi (strain ATCC BAA-2266 / KCTC 15142 / 195) (Dehalococcoides ethenogenes (strain 195)): pdxT (Q3Z8V9; by sequence model); pdxS (Q3Z9H3; by sequence model)
- Dehalococcoides mccartyi (strain CBDB1): pdxT (Q3ZX06; by sequence model); pdxS (Q3ZZB8; by sequence model)
- Deinococcus geothermalis (strain DSM 11300 / CIP 105573 / AG-3a): pdxT (Q1IZC9; by sequence model)
- Deinococcus radiodurans (strain ATCC 13939 / DSM 20539 / JCM 16871 / CCUG 27074 / LMG 4051 / NBRC 15346 / NCIMB 9279 / VKM B-1422 / R1): pdxS (Q9RUL7; by sequence model); pdxT (Q9RUL8; by sequence model)
- Desulfitobacterium hafniense (strain DSM 10664 / DCB-2): pdxS (B8FZR3; by sequence model); pdxT (B8FZR4; by sequence model)
- Desulfitobacterium hafniense (strain Y51): pdxS (Q24PK7; by sequence model); pdxT (Q24PK8; by sequence model)
- Desulforamulus reducens (strain ATCC BAA-1160 / DSM 100696 / MI-1) (Desulfotomaculum reducens): pdxT (A4J0G0; by sequence model)
- Desulforudis audaxviator (strain MP104C): pdxT (B1I158; by sequence model)
- Desulfovibrio desulfuricans (strain ATCC 27774 / DSM 6949 / MB): pdxS (B8J2D5; by sequence model)
- Desulfurococcus amylolyticus (strain DSM 18924 / JCM 16383 / VKM B-2413 / 1221n) (Desulfurococcus kamchatkensis): pdxS (B8D3X7; by sequence model)
- Dictyoglomus thermophilum (strain ATCC 35947 / DSM 3960 / H-6-12): pdxT (B5YF84; by sequence model); pdxS (B5YF85; by sequence model)
- Dictyoglomus turgidum (strain DSM 6724 / Z-1310): pdxT (B8E120; by sequence model); pdxS (B8E121; by sequence model)
- Dictyostelium discoideum (Social amoeba): pdx1 (Q54J47; by similarity); pdx2 (Q54J48; by similarity)
- Exiguobacterium artemiae (strain DSM 17290 / CCUG 55495 / CIP 109462 / JCM 13490 / 255-15) (Exiguobacterium sibiricum): pdxT (B1YGC2; by sequence model)
- Fervidobacterium nodosum (strain ATCC 35602 / DSM 5306 / Rt17-B1): pdxT (A7HNV0; by sequence model)
- Francisella philomiragia subsp. philomiragia (strain ATCC 25017 / CCUG 19701 / FSC 153 / O#319-036): pdxT (B0TZ16; by sequence model); pdxS (B0TZ17; by sequence model)
- Francisella tularensis: pdxS (O69190; by sequence model)
- Francisella tularensis subsp. holarctica (strain FTNF002-00 / FTA): pdxT (A7NDQ2; by sequence model); pdxS (A7NDQ3; by sequence model)
- Francisella tularensis subsp. holarctica (strain LVS): pdxS (Q2A260; by sequence model); pdxT (Q2A261; by sequence model)
- Francisella tularensis subsp. holarctica (strain OSU18): pdxS (Q0BKT2; by sequence model); pdxT (Q0BKT3; by sequence model)
- Francisella tularensis subsp. mediasiatica (strain FSC147): pdxT (B2SDL4; by sequence model); pdxS (B2SDL5; by sequence model)
- Francisella tularensis subsp. novicida (strain ATCC 15482 / CCUG 33449 / U112): pdxS (A0Q5I1; by sequence model); pdxT (A0Q5I2; by sequence model)
- Francisella tularensis subsp. tularensis (strain FSC 198): pdxT (Q14IU7; by sequence model); pdxS (Q14IU8; by sequence model)
- Francisella tularensis subsp. tularensis (strain SCHU S4 / Schu 4): pdxT (Q5NHE5; by sequence model); pdxS (Q5NHE6; by sequence model)
- Francisella tularensis subsp. tularensis (strain WY96-3418): pdxT (A4IZB4; by sequence model); pdxS (A4IZB5; by sequence model)
- Frankia alni (strain DSM 45986 / CECT 9034 / ACN14a): pdxT (Q0RNV0; by sequence model)
- Frankia casuarinae (strain DSM 45818 / CECT 9043 / HFP020203 / CcI3): pdxT (Q2JD98; by sequence model)
- Fusobacterium nucleatum subsp. nucleatum (strain ATCC 25586 / DSM 15643 / BCRC 10681 / CIP 101130 / JCM 8532 / KCTC 2640 / LMG 13131 / VPI 4355): pdxS (Q8RDP7; by sequence model)
- Geobacillus kaustophilus (strain HTA426): pdxT (Q5L3Y1; by sequence model); pdxS (Q5L3Y2; by sequence model)
- Geobacillus sp. (strain WCH70): pdxS (C5D337; by sequence model); pdxT (C5D338; by sequence model)
- Geobacillus stearothermophilus (Bacillus stearothermophilus): pdxT (P83813; by sequence model)
- Geobacillus thermodenitrificans (strain NG80-2): pdxS (A4IJ94; by sequence model); pdxT (A4IJ95; by sequence model)
- Ginkgo biloba (Ginkgo) (Maidenhair tree): PDX1 (Q9AT63; by similarity)
- Haemophilus ducreyi (strain 35000HP / ATCC 700724): pdxS (Q7VL86; by sequence model); pdxT (Q7VL87; by sequence model)
- Haemophilus influenzae (strain 86-028NP): pdxT (Q4QJU4; by sequence model); pdxS (Q4QJU5; by sequence model)
- Haemophilus influenzae (strain ATCC 51907 / DSM 11121 / KW20 / Rd): pdxS (P45293; by sequence model); pdxT (P45294; by sequence model)
- Haemophilus influenzae (strain PittEE): pdxT (A5UBN1; by sequence model); pdxS (A5UBN2; by sequence model)
- Haemophilus influenzae (strain PittGG): pdxS (A5UF86; by sequence model); pdxT (A5UF87; by sequence model)
- Halalkalibacterium halodurans (strain ATCC BAA-125 / DSM 18197 / FERM 7344 / JCM 9153 / C-125) (Bacillus halodurans): pdxT (Q9KGN5; by sequence model); pdxS (Q9KGN6; by sequence model)
- Haloarcula marismortui (strain ATCC 43049 / DSM 3752 / JCM 8966 / VKM B-1809) (Halobacterium marismortui): pdxT (Q5UZW7; by sequence model); pdxS (Q5V1G7; by sequence model)
- Halobacterium salinarum (strain ATCC 29341 / DSM 671 / R1): pdxS (B0R6D5; by sequence model); pdxT (B0R879; by sequence model)
- Halobacterium salinarum (strain ATCC 700922 / JCM 11081 / NRC-1) (Halobacterium halobium): pdxT (Q9HMD2; by sequence model); pdxS (Q9HP57; by sequence model)
- Haloquadratum walsbyi (strain DSM 16790 / HBSQ001): pdxS (Q18F41; by sequence model); pdxT (Q18KL6; by sequence model)
- Halorubrum lacusprofundi (strain ATCC 49239 / DSM 5036 / JCM 8891 / ACAM 34): pdxS (B9LRS6; by sequence model); pdxT (B9LSC8; by sequence model)
- Heliobacterium modesticaldum (strain ATCC 51547 / Ice1): pdxS (B0TAQ4; by sequence model)
- Herpetosiphon aurantiacus (strain ATCC 23779 / DSM 785 / 114-95): pdxT (A9B890; by sequence model); pdxS (A9B891; by sequence model)
- Hevea brasiliensis (Para rubber tree) (Siphonia brasiliensis): PDX1 (Q39963; by similarity)
- Hyperthermus butylicus (strain DSM 5456 / JCM 9403 / PLM1-5): pdxS (A2BLL5; by sequence model); pdxT (A2BLL6; by sequence model)
- Ignicoccus hospitalis (strain KIN4/I / DSM 18386 / JCM 14125): pdxT (A8A8T7; by sequence model)
- Kineococcus radiotolerans (strain ATCC BAA-149 / DSM 14245 / SRS30216): pdxT (A6WCI3; by sequence model)
- Korarchaeum cryptofilum (strain OPF8): pdxT (B1L4Z3; by sequence model)
- Koribacter versatilis (strain Ellin345): pdxT (Q1IQH8; by sequence model)
- Kosmotoga olearia (strain ATCC BAA-1733 / DSM 21960 / TBF 19.5.1): pdxT (C5CG73; by sequence model)
- Leifsonia xyli subsp. xyli (strain CTCB07): pdxT (Q6AFB8; by sequence model); pdxS (Q6AFB9; by sequence model)
- Listeria innocua serovar 6a (strain ATCC BAA-680 / CLIP 11262): pdxT (Q929R8; by sequence model); pdxS (Q929R9; by sequence model)
- Listeria monocytogenes serotype 4a (strain HCC23): pdxT (B8DH16; by sequence model); pdxS (B8DH17; by sequence model)
- Listeria monocytogenes serotype 4b (strain CLIP80459): pdxS (C1KX53; by sequence model); pdxT (C1KX54; by sequence model)
- Listeria monocytogenes serotype 4b (strain F2365): pdxT (Q71XR2; by sequence model); pdxS (Q71XR3; by sequence model)
- Listeria monocytogenes serovar 1/2a (strain ATCC BAA-679 / EGD-e): pdxT (Q8Y5G1; by sequence model); pdxS (Q8Y5G2; by sequence model)
- Listeria welshimeri serovar 6b (strain ATCC 35897 / DSM 20650 / CCUG 15529 / CIP 8149 / NCTC 11857 / SLCC 5334 / V8): pdxS (A0AKK8; by sequence model); pdxT (A0AKK9; by sequence model)
- Macrococcoides caseolyticum (strain JCSC5402) (Macrococcus caseolyticus): pdxS (B9E8T2; by sequence model)
- Metallosphaera sedula (strain ATCC 51363 / DSM 5348 / JCM 9185 / NBRC 15509 / TH2): pdxS (A4YI11; by sequence model); pdxT (A4YI12; by sequence model)
- Methanobrevibacter smithii (strain ATCC 35061 / DSM 861 / OCM 144 / PS): pdxT (A5UK48; by sequence model)
- Methanocaldococcus jannaschii (strain ATCC 43067 / DSM 2661 / JAL-1 / JCM 10045 / NBRC 100440) (Methanococcus jannaschii): pdxS (Q58090; by sequence model); pdxT (Q59055; by sequence model)
- Methanocella arvoryzae (strain DSM 22066 / NBRC 105507 / MRE50): pdxT (Q0W8A8; by sequence model)
- Methanococcoides burtonii (strain DSM 6242 / NBRC 107633 / OCM 468 / ACE-M): pdxT (Q12YR6; by sequence model)
- Methanococcus aeolicus (strain ATCC BAA-1280 / DSM 17508 / OCM 812 / Nankai-3): pdxS (A6UWM0; by sequence model); pdxT (A6UWZ3; by sequence model)
- Methanococcus maripaludis (strain C5 / ATCC BAA-1333): pdxS (A4G086; by sequence model); pdxT (A4G0R6; by sequence model)
- Methanococcus maripaludis (strain C6 / ATCC BAA-1332): pdxS (A9A8I8; by sequence model); pdxT (A9A909; by sequence model)
- Methanococcus maripaludis (strain C7 / ATCC BAA-1331): pdxT (A6VHR9; by sequence model); pdxS (A6VI92; by sequence model)
- Methanococcus maripaludis (strain DSM 14266 / JCM 13030 / NBRC 101832 / S2 / LL): pdxT (P0C036; by sequence model); pdxS (Q6M115; by sequence model)
- Methanococcus vannielii: pdxS (Q50841; by sequence model)
- Methanococcus vannielii (strain ATCC 35089 / DSM 1224 / JCM 13029 / OCM 148 / SB): pdxT (A6UQT7; by sequence model); pdxS (A6UR91; by sequence model)
- Methanocorpusculum labreanum (strain ATCC 43576 / DSM 4855 / Z): pdxS (A2SPJ9; by sequence model); pdxT (A2SPK0; by sequence model)
- Methanoculleus marisnigri (strain ATCC 35101 / DSM 1498 / JR1): pdxT (A3CRE5; by sequence model)
- Methanopyrus kandleri (strain AV19 / DSM 6324 / JCM 9639 / NBRC 100938): pdxS (Q8TVL8; by sequence model); pdxT (Q8TWH2; by sequence model)
- Methanoregula boonei (strain DSM 21154 / JCM 14090 / 6A8): pdxT (A7I472; by sequence model)
- Methanosarcina acetivorans (strain ATCC 35395 / DSM 2834 / JCM 12185 / C2A): pdxS (Q8TQH6; by sequence model); pdxT (Q8TQH7; by sequence model)
- Methanosarcina barkeri (strain Fusaro / DSM 804): pdxT (Q465J4; by sequence model)
- Methanosarcina mazei (strain ATCC BAA-159 / DSM 3647 / Goe1 / Go1 / JCM 11833 / OCM 88) (Methanosarcina frisia): pdxT (Q8PUA4; by sequence model); pdxS (Q8PUA5; by sequence model)
- Methanosphaera stadtmanae (strain ATCC 43021 / DSM 3091 / JCM 11832 / MCB-3): pdxT (Q2NGI4; by sequence model); pdxS (Q2NI73; by sequence model)
- Methanosphaerula palustris (strain ATCC BAA-1556 / DSM 19958 / E1-9c): pdxT (B8GE19; by sequence model)
- Methanospirillum hungatei JF-1 (strain ATCC 27890 / DSM 864 / NBRC 100397 / JF-1): pdxT (Q2FTH1; by sequence model)
- Methanothermobacter thermautotrophicus (strain ATCC 29096 / DSM 1053 / JCM 10044 / NBRC 100330 / Delta H) (Methanobacterium thermoautotrophicum): pdxT (O26292; by sequence model); pdxS (O26762; by sequence model)
- Methanothrix thermoacetophila (strain DSM 6194 / JCM 14653 / NBRC 101360 / PT) (Methanosaeta thermophila): pdxT (A0B7N4; by sequence model)
- Moorella thermoacetica (strain ATCC 39073 / JCM 9320): pdxT (Q2RMI9; by sequence model)
- Mycobacterium avium (strain 104): pdxT (A0QIC6; by sequence model); pdxS (A0QIC8; by sequence model)
- Mycobacterium bovis (strain ATCC BAA-935 / AF2122/97): pdxS (P60795; by sequence model); pdxT (Q7TY92; by sequence model)
- Mycobacterium bovis (strain BCG / Pasteur 1173P2): pdxT (A1KLV4; by sequence model); pdxS (A1KLV6; by sequence model)
- Mycobacterium bovis (strain BCG / Tokyo 172 / ATCC 35737 / TMC 1019): pdxT (C1AF75; by sequence model); pdxS (C1AF77; by sequence model)
- Mycobacterium leprae (strain Br4923): pdxS (B8ZUG3; by sequence model)
- Mycobacterium leprae (strain TN): pdxS (O07145; by sequence model); pdxT (Q9CCT5; by sequence model)
- Mycobacterium marinum (strain ATCC BAA-535 / M): pdxT (B2HN48; by sequence model)
- Mycobacterium sp. (strain JLS): pdxT (A3PYU8; by sequence model)
- Mycobacterium sp. (strain KMS): pdxT (A1UF87; by sequence model)
- Mycobacterium sp. (strain MCS): pdxT (Q1B9S6; by sequence model)
- Mycobacterium tuberculosis (strain ATCC 25177 / H37Ra): pdxT (A5U5V5; by sequence model); pdxS (A5U5V7; by sequence model)
- Mycobacterium tuberculosis (strain ATCC 25618 / H37Rv): pdxT (P9WII7; by sequence model); pdxS (P9WII9; by sequence model)
- Mycobacterium tuberculosis (strain CDC 1551 / Oshkosh): pdxT (P9WII6; by sequence model); pdxS (P9WII8; by sequence model)
- Mycobacterium ulcerans (strain Agy99): pdxT (A0PSY6; by sequence model)
- Mycobacteroides abscessus (strain ATCC 19977 / DSM 44196 / CCUG 20993 / CIP 104536 / JCM 13569 / NCTC 13031 / TMC 1543 / L948) (Mycobacterium abscessus): pdxT (B1MCJ8; by sequence model)
- Mycolicibacterium paratuberculosis (strain ATCC BAA-968 / K-10) (Mycobacterium paratuberculosis): pdxS (Q73WF0; by sequence model); pdxT (Q73WF2; by similarity)
- Mycolicibacterium smegmatis (strain ATCC 700084 / mc(2)155) (Mycobacterium smegmatis): pdxS (A0QWG8; by sequence model); pdxT (A0QWH0; by sequence model)
- Mycolicibacterium vanbaalenii (strain DSM 7251 / JCM 13017 / BCRC 16820 / KCTC 9966 / NRRL B-24157 / PYR-1) (Mycobacterium vanbaalenii): pdxT (A1T876; by sequence model)
- Natranaerobius thermophilus (strain ATCC BAA-1301 / DSM 18059 / JW/NM-WN-LF): pdxS (B2A2Z7; by sequence model)
- Natronomonas pharaonis (strain ATCC 35678 / DSM 2160 / CIP 103997 / JCM 8858 / NBRC 14720 / NCIMB 2260 / Gabara) (Halobacterium pharaonis): pdxS (Q3INE8; by sequence model); pdxT (Q3IU60; by sequence model)
- Neurospora crassa (strain ATCC 24698 / 74-OR23-1A / CBS 708.71 / DSM 1257 / FGSC 987): pdx-1 (Q9C1K6; by similarity)
- Niallia circulans (Bacillus circulans): pdxT (Q8L1A7; by sequence model); pdxS (Q8L1A8; by sequence model)
- Nitrosopumilus maritimus (strain SCM1): pdxT (A9A4S0; by sequence model)
- Nocardia farcinica (strain IFM 10152): pdxS (Q5YTD8; by sequence model); pdxT (Q5YTE0; by sequence model)
- Nocardioides sp. (strain ATCC BAA-499 / JS614): pdxT (A1SJA2; by sequence model)
- Oceanobacillus iheyensis (strain DSM 14371 / CIP 107618 / JCM 11309 / KCTC 3954 / HTE831): pdxS (Q8EN03; by sequence model); pdxT (Q8EN04; by sequence model)
- Oenococcus oeni (strain ATCC BAA-331 / PSU-1): pdxT (Q04F27; by sequence model)
- Oryza sativa subsp. japonica (Rice): PDX11 (Q69LA6; by similarity); PDX12 (Q8W3D0; by similarity)
- Paenarthrobacter aurescens (strain TC1): pdxT (A1R728; by sequence model)
- Parafrankia sp. (strain EAN1pec): pdxT (A8KZF0; by sequence model)
- Pasteurella multocida (strain Pm70): pdxT (Q9CLJ5; by sequence model); pdxS (Q9CLJ6; by sequence model)
- Pelotomaculum thermopropionicum (strain DSM 13744 / JCM 10971 / SI): pdxT (A5D6D2; by sequence model)
- Phaseolus vulgaris (Kidney bean) (French bean): PDX1 (Q9FT25; by similarity)
- Picrophilus torridus (strain ATCC 700027 / DSM 9790 / JCM 10055 / NBRC 100828 / KAW 2/3): pdxT (Q6L1R3; by sequence model); pdxS (Q6L2D8; by sequence model)
- Protochlamydia amoebophila (strain UWE25): pdxT (Q6MEN7; by sequence model); pdxS (Q6MEN8; by sequence model)
- Pseudarthrobacter chlorophenolicus (strain ATCC 700700 / DSM 12829 / CIP 107037 / JCM 12360 / KCTC 9906 / NCIMB 13794 / A6) (Arthrobacter chlorophenolicus): pdxT (B8H9E0; by sequence model)
- Pseudothermotoga lettingae (strain ATCC BAA-301 / DSM 14385 / NBRC 107922 / TMO) (Thermotoga lettingae): pdxT (A8F840; by sequence model)
- Pyrobaculum aerophilum (strain ATCC 51768 / DSM 7523 / JCM 9630 / CIP 104966 / NBRC 100827 / IM2): pdxT (Q8ZUE9; by sequence model); pdxS (Q8ZUF0; by sequence model)
- Pyrobaculum arsenaticum (strain DSM 13514 / JCM 11321 / PZ6): pdxT (A4WHH5; by sequence model); pdxS (A4WHH6; by sequence model)
- Pyrobaculum calidifontis (strain DSM 21063 / JCM 11548 / VA1): pdxT (A3MSM9; by sequence model); pdxS (A3MSN0; by sequence model)
- Pyrobaculum islandicum (strain DSM 4184 / JCM 9189 / GEO3): pdxT (A1RU67; by sequence model)
- Pyrobaculum neutrophilum (strain DSM 2338 / JCM 9278 / NBRC 100436 / V24Sta) (Thermoproteus neutrophilus): pdxT (B1YB90; by sequence model)
- Pyrococcus abyssi (strain GE5 / Orsay): pdxT (Q9V0J6; by sequence model); pdxS (Q9V0J7; by sequence model)
- Pyrococcus furiosus (strain ATCC 43587 / DSM 3638 / JCM 8422 / Vc1): pdxT (Q8TH23; by sequence model); pdxS (Q8U0Q6; by sequence model)
- Pyrococcus horikoshii (strain ATCC 700860 / DSM 12428 / JCM 9974 / NBRC 100139 / OT-3): pdxT (O59079; by sequence model); pdxS (O59080; by sequence model)
- Renibacterium salmoninarum (strain ATCC 33209 / DSM 20767 / JCM 11484 / NBRC 15589 / NCIMB 2235): pdxT (A9WSE8; by sequence model)
- Rhodococcus jostii (strain RHA1): pdxT (Q0S1D2; by sequence model)
- Rhodococcus opacus (strain B4): pdxT (C1B4C5; by sequence model)
- Roseiflexus castenholzii (strain DSM 13941 / HLO8): pdxT (A7NQB7; by sequence model); pdxS (A7NQB8; by sequence model)
- Roseiflexus sp. (strain RS-1): pdxT (A5UY93; by sequence model); pdxS (A5UY94; by sequence model)
- Rubrobacter xylanophilus (strain DSM 9941 / JCM 11954 / NBRC 16129 / PRD-1): pdxT (Q1AWE7; by sequence model)
- Ruminiclostridium cellulolyticum (strain ATCC 35319 / DSM 5812 / JCM 6584 / H10) (Clostridium cellulolyticum): pdxS (B8I363; by sequence model); pdxT (B8I364; by sequence model)
- Saccharolobus islandicus (strain L.S.2.15 / Lassen #1) (Sulfolobus islandicus): pdxT (C3MQK7; by sequence model); pdxS (C3MQK8; by sequence model)
- Saccharolobus islandicus (strain M.14.25 / Kamchatka #1) (Sulfolobus islandicus): pdxT (C3MW85; by sequence model); pdxS (C3MW86; by sequence model)
- Saccharolobus islandicus (strain M.16.27) (Sulfolobus islandicus): pdxT (C3N6C7; by sequence model); pdxS (C3N6C8; by sequence model)
- Saccharolobus islandicus (strain M.16.4 / Kamchatka #3) (Sulfolobus islandicus): pdxT (C4KHU2; by sequence model); pdxS (C4KHU3; by sequence model)
- Saccharolobus islandicus (strain Y.G.57.14 / Yellowstone #1) (Sulfolobus islandicus): pdxT (C3NET5; by sequence model); pdxS (C3NET6; by sequence model)
- Saccharolobus islandicus (strain Y.N.15.51 / Yellowstone #2) (Sulfolobus islandicus): pdxS (C3NGV8; by sequence model); pdxT (C3NGV9; by sequence model)
- Saccharolobus solfataricus (strain ATCC 35092 / DSM 1617 / JCM 11322 / P2) (Sulfolobus solfataricus): pdxS (Q9UWX3; by sequence model); pdxT (Q9UWX4; by sequence model)
- Saccharopolyspora erythraea (strain ATCC 11635 / DSM 40517 / JCM 4748 / NBRC 13426 / NCIMB 8594 / NRRL 2338): pdxT (A4FBA2; by sequence model)
- Salinispora arenicola (strain CNS-205): pdxS (A8LWZ4; by sequence model); pdxT (A8LWZ5; by sequence model)
- Salinispora tropica (strain ATCC BAA-916 / DSM 44818 / JCM 13857 / NBRC 105044 / CNB-440): pdxS (A4X5V3; by sequence model); pdxT (A4X5V4; by sequence model)
- Schizosaccharomyces pombe (strain 972 / ATCC 24843) (Fission yeast): snz1 (O14027; by similarity)
- Shouchella clausii (strain KSM-K16) (Alkalihalobacillus clausii): pdxT (Q5WKW1; by sequence model); pdxS (Q5WKW2; by sequence model)
- Solibacter usitatus (strain Ellin6076): pdxT (Q02CB5; by sequence model)
- Staphylococcus aureus (strain COL): pdxT (Q5HIF4; by sequence model); pdxS (Q5HIF5; by sequence model)
- Staphylococcus aureus (strain JH1): pdxS (A6TYZ5; by sequence model); pdxT (A6TYZ6; by sequence model)
- Staphylococcus aureus (strain JH9): pdxS (A5IQ72; by sequence model); pdxT (A5IQ73; by sequence model)
- Staphylococcus aureus (strain MRSA252): pdxT (Q6GJE9; by sequence model); pdxS (Q6GJF0; by sequence model)
- Staphylococcus aureus (strain MSSA476): pdxT (Q6GBW8; by sequence model); pdxS (Q6GBW9; by sequence model)
- Staphylococcus aureus (strain MW2): pdxS (P60799; by sequence model); pdxT (Q7A1R6; by sequence model)
- Staphylococcus aureus (strain Mu3 / ATCC 700698): pdxS (A7WYT1; by sequence model); pdxT (A7WYT2; by sequence model)
- Staphylococcus aureus (strain Mu50 / ATCC 700699): pdxS (P60797; by sequence model); pdxT (Q99W83; by sequence model)
- Staphylococcus aureus (strain N315): pdxS (P60798; by sequence model); pdxT (Q7A7A1; by sequence model)
- Staphylococcus aureus (strain NCTC 8325 / PS 47): pdxT (Q2G0Q0; by sequence model); pdxS (Q2G0Q1; by sequence model)
- Staphylococcus aureus (strain Newman): pdxS (A6QEH1; by sequence model); pdxT (A6QEH2; by sequence model)
- Staphylococcus aureus (strain USA300 / TCH1516): pdxS (A8YZL5; by sequence model); pdxT (A8YZL6; by sequence model)
- Staphylococcus aureus (strain USA300): pdxT (Q2FJC0; by sequence model); pdxS (Q2FJC1; by sequence model)
- Staphylococcus aureus (strain bovine RF122 / ET3-1): pdxT (Q2YSE1; by sequence model)
- Staphylococcus carnosus (strain TM300): pdxS (B9DKX7; by sequence model); pdxT (B9DKX8; by sequence model)
- Staphylococcus epidermidis (strain ATCC 12228 / FDA PCI 1200): pdxS (Q8CQV7; by sequence model); pdxT (Q8CQV8; by sequence model)
- Staphylococcus epidermidis (strain ATCC 35984 / DSM 28319 / BCRC 17069 / CCUG 31568 / BM 3577 / RP62A): pdxT (Q5HRN4; by sequence model); pdxS (Q5HRN5; by sequence model)
- Staphylococcus haemolyticus (strain JCSC1435): pdxS (Q4L3H8; by sequence model); pdxT (Q4L3H9; by sequence model)
- Staphylococcus saprophyticus subsp. saprophyticus (strain ATCC 15305 / DSM 20229 / NCIMB 8711 / NCTC 7292 / S-41): pdxS (Q49V28; by sequence model); pdxT (Q49V29; by sequence model)
- Staphylothermus marinus (strain ATCC 43588 / DSM 3639 / JCM 9404 / F1): pdxT (A3DM32; by sequence model)
- Stellaria longipes (Longstalk starwort) (Alsine longipes): (Q41348; by similarity)
- Streptococcus pneumoniae (strain 70585): pdxT (C1C862; by sequence model); pdxS (C1C863; by sequence model)
- Streptococcus pneumoniae (strain ATCC 700669 / Spain 23F-1): pdxT (B8ZL13; by sequence model); pdxS (B8ZL14; by sequence model)
- Streptococcus pneumoniae (strain ATCC BAA-255 / R6): pdxS (Q8DP71; by sequence model); pdxT (Q8DP72; by sequence model)
- Streptococcus pneumoniae (strain CGSP14): pdxT (B2IQT4; by sequence model)
- Streptococcus pneumoniae (strain Hungary19A-6): pdxT (B1ICP8; by sequence model); pdxS (B1ICP9; by sequence model)
- Streptococcus pneumoniae (strain JJA): pdxT (C1CF49; by sequence model); pdxS (C1CF50; by sequence model)
- Streptococcus pneumoniae (strain P1031): pdxT (C1CLG6; by sequence model); pdxS (C1CLG7; by sequence model)
- Streptococcus pneumoniae (strain Taiwan19F-14): pdxS (C1CQQ0; by sequence model); pdxT (C1CQQ1; by sequence model)
- Streptococcus pneumoniae serotype 19F (strain G54): pdxT (B5E5W0; by sequence model); pdxS (B5E5W1; by sequence model)
- Streptococcus pneumoniae serotype 2 (strain D39 / NCTC 7466): pdxS (Q04JN5; by sequence model); pdxT (Q04JN6; by sequence model)
- Streptococcus pneumoniae serotype 4 (strain ATCC BAA-334 / TIGR4): pdxS (Q97PX2; by sequence model); pdxT (Q97PX3; by sequence model)
- Streptomyces avermitilis (strain ATCC 31267 / DSM 46492 / JCM 5070 / NBRC 14893 / NCIMB 12804 / NRRL 8165 / MA-4680): pdxT (Q81ZV5; by sequence model); pdxS (Q827U0; by sequence model)
- Streptomyces coelicolor (strain ATCC BAA-471 / A3(2) / M145): pdxS (Q9L286; by sequence model); pdxT (Q9L287; by sequence model)
- Streptomyces griseus subsp. griseus (strain JCM 4626 / CBS 651.72 / NBRC 13350 / KCC S-0626 / ISP 5235): pdxT (B1W3G0; by sequence model)
- Suberites domuncula (Sponge): SNZERR (Q8WPW2; by similarity)
- Sulfolobus acidocaldarius (strain ATCC 33909 / DSM 639 / JCM 8929 / NBRC 15157 / NCIMB 11770): pdxT (Q4J8L2; by sequence model); pdxS (Q4J8L3; by sequence model)
- Sulfurisphaera tokodaii (strain DSM 16993 / JCM 10545 / NBRC 100140 / 7) (Sulfolobus tokodaii): pdxT (Q971B2; by sequence model); pdxS (Q971B3; by sequence model)
- Syntrophus aciditrophicus (strain SB): pdxS (Q2LXR2; by sequence model); pdxT (Q2LXR3; by sequence model)
- Thermoanaerobacter pseudethanolicus (strain ATCC 33223 / 39E) (Clostridium thermohydrosulfuricum): pdxT (B0KAS0; by sequence model); pdxS (B0KAS1; by sequence model)
- Thermoanaerobacter sp. (strain X514): pdxT (B0K4N6; by sequence model); pdxS (B0K4N7; by sequence model)
- Thermobifida fusca (strain YX): pdxT (Q47N39; by sequence model)
- Thermococcus gammatolerans (strain DSM 15229 / JCM 11827 / EJ3): pdxS (C5A4G9; by sequence model); pdxT (C5A4H0; by sequence model)
- Thermococcus kodakarensis (strain ATCC BAA-918 / JCM 12380 / KOD1) (Pyrococcus kodakaraensis (strain KOD1)): pdxS (Q5JFR1; by sequence model); pdxT (Q5JFR2; by sequence model)
- Thermococcus onnurineus (strain NA1): pdxS (B6YVQ7; by sequence model); pdxT (B6YVQ8; by sequence model)
- Thermoplasma acidophilum (strain ATCC 25905 / DSM 1728 / JCM 9062 / NBRC 15155 / AMRC-C165): pdxS (Q9HKS5; by sequence model); pdxT (Q9HM60; by sequence model)
- Thermoplasma volcanium (strain ATCC 51530 / DSM 4299 / JCM 9571 / NBRC 15438 / GSS1): pdxS (Q979Y3; by sequence model); pdxT (Q97CP5; by sequence model)
- Thermosipho africanus (strain TCF52B): pdxT (B7IEZ6; by sequence model)
- Thermosipho melanesiensis (strain DSM 12029 / CIP 104789 / BI429): pdxT (A6LP41; by sequence model)
- Thermotoga maritima (strain ATCC 43589 / DSM 3109 / JCM 10099 / NBRC 100826 / MSB8): pdxT (Q9WYU3; by sequence model); pdxS (Q9WYU4; by sequence model)
- Thermotoga neapolitana (strain ATCC 49049 / DSM 4359 / NBRC 107923 / NS-E): pdxT (B9KBI1; by sequence model)
- Thermotoga petrophila (strain ATCC BAA-488 / DSM 13995 / JCM 10881 / RKU-1): pdxS (A5IJU8; by sequence model); pdxT (A5IJU9; by sequence model)
- Thermotoga sp. (strain RQ2): pdxS (B1L920; by sequence model); pdxT (B1L921; by sequence model)
- Thermus thermophilus (strain ATCC 27634 / DSM 579 / HB8): pdxT (Q5SKD6; by sequence model); pdxS (Q5SKD9; by sequence model)
- Thermus thermophilus (strain ATCC BAA-163 / DSM 7039 / HB27): pdxT (Q72KF8; by sequence model); pdxS (Q72KG1; by sequence model)
- Treponema denticola (strain ATCC 35405 / DSM 14222 / CIP 103919 / JCM 8153 / KCTC 15104): pdxS (Q73QI7; by sequence model)
- Tropheryma whipplei (strain TW08/27) (Whipple's bacillus): pdxS (Q83HM5; by sequence model); pdxT (Q83HM6; by sequence model)
- Tropheryma whipplei (strain Twist) (Whipple's bacillus): pdxT (Q83GK3; by sequence model); pdxS (Q83MZ9; by sequence model)

Literature: PMID:18516049, PMID:19152323, PMID:15771487, PMID:17159152, PMID:17189272, PMID:18260082, PMID:16030023, PMID:18271580

Enzyme classification: EC 4.3.3.6, pyridoxal 5'-phosphate synthase (glutamine hydrolyzing)
Gene Ontology function: GO:0036381 pyridoxal 5'-phosphate synthase (glutamine hydrolysing) activity
Cross-references: MetaCyc RXN-11322; KEGG R10089
Comment: Multi-step reaction: RHEA:15889 + RHEA:26405
Rhea entry RHEA:31507.
